NsrR regulon
Vibrio harveyi ATCC BAA-1116, RegPrecise 3

Biological process: Nitrosative stress response
Effector: Nitric oxide
Regulator family: Rrf2
Regulator locus tag: VIBHAR_00086
Regulog: NsrR - Vibrionales
Regulator type: Transcription factor
Regulation mode: repressor
Size: 4 genes in 4 operons
Method: comparative genomics reconstruction; positions are relative to the first gene's start codon

Regulated operons:
Operon aox
  Site: GTTGTATTTTAAATACAAC at -42 (score 5.4)
  aox (VIBHAR_00951): Alternative oxidase 2, mitochondrial precursor (EC 1.-.-.-)
Operon nsrR
  Sites: GTTGTATTTGTAATGCATG at -93 (score 5.4); GTTGTATCTCAAATGTATC at -68 (score 4.8)
  nsrR (VIBHAR_00086): Nitrite-sensitive transcriptional repressor NsrR
Operon nnrS
  Site: CATGTATTTTTTATGCATG at -47 (score 5.7)
  nnrS (VIBHAR_03317): NnrS protein involved in response to NO
Operon hmp
  Sites: GATACATTTGAGATACAAC at -62 (score 4.8); CATGCATTACAAATACAAC at -37 (score 5.4)
  hmp (VIBHAR_00087): Flavohemoprotein (Hemoglobin-like protein) (Flavohemoglobin) (Nitric oxide dioxygenase) (EC 1.14.12.17)
